The rBAT Transport Accessory Protein (rBAT) Family (TC 8.A.9)
============================================================

Transporter Classification Database family. Class 8: Accessory Factors Involved in Transport; subclass 8.A: Auxiliary transport proteins. 7 transport systems.

8.A.9.1.1  rBAT of 677 aas and 1 TMS. This protein is identical to the human ortholog. Computational analyses have identifies druggable mutations in human rBAT that mediate Cystinuria (Pandey et al. 2020).
Example: rBAT of Oryctolagus cuniculus [Mammals]
Protein: Q05839 - rBAT - Oryctolagus cuniculus (Rabbit) - 1 TMS - Membrane / Single-pass type II membrane protein
PMIDs: 8419338, 1376925
Pfam: PF00128

8.A.9.1.2  Neutral and basic amino acid transport protein rBAT (NBAT) (B(0,+)-type amino acid transport protein) (D2h)
Example: SLC3A1 of Homo sapiens [Animals]
Protein: SLC3A1 (Q07837) - Amino acid transporter heavy chain SLC3A1 - Homo sapiens (Human) - 1 TMS - Membrane / Single-pass type II membrane protein
Structures: 6LI9, 6LID
PMIDs: 8486766, 7686906, 8663184, 9186880, 11318953, 14702039, 15815621, 15489334, 10588648, 7568194, 16385448, 8054986, 7539209, 7573036, 7575432, 10738006, 11748844, 12234283
Pfam: PF00128

8.A.9.1.3  Cell surface alpha-amylase (α-amylase), SusG of 692 aas and 1 N-terminal TMS. It forms a complex with SusCDEF, which are all outer membrane porins. SusC is 1.B.14.6.1; SusD is 1.B.38.1.10; SusE is 1.B.38.4.1, and SusF is 1.B.38.4.2. They form a complex for the hydrolysis of starch (amylose) and the uptake of maltooligosaccharides into the periplasm of the cell (Foley et al. 2018).
Example: SusG of Bacteroides thetaiotaomicron
Protein: susG (Q8A1G3) - Alpha-amylase SusG - Bacteroides thetaiotaomicron (strain ATCC 29148 / DSM 2079 / JCM 5827 / CCUG 10774 / NCTC 10582 / VPI-5482 / E50) - 1 TMS - Cell outer membrane / Lipid-anchor
Structures: 3K8K, 3K8L, 3K8M, 6BS6

8.A.9.2.1  4F2hc of 527 aas and 1 TMS. The 4F2/CDC98 cell surface receptor is involved in internalization of beta-defensin 3 (Colavita et al. 2015).
Example: 4F2hc of Rattus norvegicus [Mammals]
Protein: Q64304 - 4F2hc aka LLAT - Rattus leucopus (mottle-tailed rat), and OS Rattus norvegicus (Rat) - 1 TMS - Cytoplasm
PMIDs: 8554532
Pfam: PF00128

8.A.9.2.2  The Slc3A2 (4F2; 4F2HC; 4F2hc; 4T2HC; CD98; CD98hc; MDU1; NACAE; SSRP1) accessory protein of 630 aas. It facilitates transport of amino acids and polyamines (putrescine/spermidine) (Uemura et al. 2008). 4F2hc stabilizes GLUT1 (2.A.1.1.28) and increase glucose transport activity (Ohno et al., 2011). It forms a heterodimer with glycoprotein CD98 (LAT1; SLC7A5), and contributes to tumorigenesis (Estrach et al. 2014). CD98hc also modulates integrin signaling, plays a role in cell-to-cell fusion, and is essential for Brucella infection (Keriel et al. 2015). Hepatitis C virus (HCV) exploits SLC3A2 for viral propagation, and upregulation of SLC3A2 may contribute to HCV-mediated pathogenesis (Nguyen et al. 2018). ZEB1, a transcriptional repressor (P37275), promotes chemoresistance to cisplatin in ovarian cancer cells by suppressing SLC3A2 (Cui et al. 2018). SLC3A2/CD98hc and its light chain subunits constitute the heterodimeric transmembrane complexes that mediate amino acid transport and regulate MTOR and macroautophagy/autophagy (Digomann et al. 2019). It forms a tight complex with beta1 integrin (TC# 9.B.87.1.8) and TrpV4 (TC# 1.A.4.2.5) in focal adhesions where mechanochemical conversion takes place. CD98hc knock down inhibits TRPV4-mediated calcium influx induced by mechanical forces, but not by chemical activators, thus confirming the mechanospecificity of this signaling response. Molecular analysis revealed that forces applied to beta1 integrin must be transmitted from its cytoplasmic C-terminus via the CD98hc cytoplasmic tail to the ankyrin repeat domain of TRPV4 in order to produce ultra-rapid, force-induced, channel activation within the focal adhesion (Potla et al. 2020). CD98hc is an antibody drug-conjugate target in triple negative breast cancer (Montero et al. 2022). N-glycosylation is crucial for trafficking and stability of SLC3A2 (Console et al. 2022). CD98 defines a metabolically flexible, proinflammatory subset of low-density neutrophils in systemic lupus erythematosus (Martin et al. 2023). RNA-binding protein SLC3A2 regulates melanocyte ferroptosis (Zhang et al. 2024). The non-natriuretic-dependent Xc- is composed of two protein subunits, SLC7A11 and SLC3A2, with SLC7A11 serving as the primary functional component responsible for cystine uptake and glutathione biosynthesis. SLC7A11 is implicated in tumor development through its regulation of redox homeostasis, amino acid metabolism, modulation of immune function, and induction of programmed cell death. Jiang and Sun 2024 summarized the structure and biological functions of SLC7A11, and the structure and mechanisms of transport of human Asc1/CD98hc amino acid transporterhave been reported, revealing determined at 3.4-3.8 Å resolution, revealing an inward-facing semi-occluded conformation with Ser 246 and Tyr 333 being essential for Asc1/CD98hc substrate selectivity and for the exchange and facilitated diffusion modes of transport. (Rullo-Tubau et al. 2024). α-2,3 sialyltransferases ST3GAL1 and ST3GAL2 and corresponding α-2,3-linked sialosides are upregulated in melanoma, and targets of ST3GAL1 and ST3GAL2 are enriched in transmembrane proteins involved in growth signaling, including the amino acid transporter, SLC3A2/CD98hc (Agrawal et al. 2024). The 4F2hc (Slc3a2) gene is expressed differentially in rat Alzheimer's Disease (Puris et al. 2022). The SSRP1/SLC3A2 protein plays a role in arginine transport and is a target for overcoming immune evasion and tumor progression in peripheral T-cell lymphoma (Ren et al. 2025).
Example: SLC3A2 of Homo sapiens [Animals]
Protein: SLC3A2 (P08195) - Amino acid transporter heavy chain SLC3A2 - Homo sapiens (Human) - 2 TMS - Apical cell membrane / Single-pass type II membrane protein
Structures: 2DH2, 2DH3, 6JMQ, 6JMR, 6S8V
OMIM: 158070
PMIDs: 3476959, 3036867, 3480538, 3265470, 11557028, 16554811, 15489334, 9829974, 9751058, 9878049, 10903140, 11311135, 11389679, 11696247, 11564694, 11742812, 12270127, 12117417, 12225859, 11840567, 14603368, 12716892, 12754519, 15980244, 15769744, 16335952, 17081983, 16496379, 17081065, 18781797, 19065266, 19159218, 19349973, 19690332, 17724034, 21269460
Pfam: PF00128

8.A.9.2.3  CD98hc, heavy chain of the heterodimeric CD998 (CG2791) amino acid transporter; involved in cell fusion, cell adhesion, TOR signalling, and amino acid transprot via LAT1 and LAT2 (see TC# 2.A.3.8.32) (Reynolds et al. 2009). CD98hc combines with one of six CD98lc proteins to regulate vascular smooth muscle cell proliferation in atherosclerosis (Baumer et al. 2017). CD98 heavy chain is a prognostic biomarker and target for cancer treatment (Xia and Dubrovska 2023). CD98hc promotes drug resistance in extranodal natural killer/T cell lymphoma through tumor cell-derived small extracellular vesicles (Liao et al. 2024).
Example: CD98hc of Drosophila melanogaster (Fruit fly) [Animals]
Protein: CD98hc (Q9VHX9) - CD98 heavy chain, isoform A - Drosophila melanogaster (Fruit fly) - 1 TMS

8.A.9.3.1  SPRM1hc (Krautz-Peterson et al., 2007)
Example: SPRM1hc of Schistosoma japonicum (Q5DDT5) [Worms]
Protein: Q5DDT5 - SPRM1hc - Schistosoma japonicum (Blood fluke) - 5 TMS - Plastid / Multi-pass membrane protein
PMIDs: 16617374
Pfam: PF00128